Glycolysis in Escherichia coli O127:H6 (strain E2348/69 / EPEC)

Class: Carbohydrate degradation

Sub-pathway: D-glyceraldehyde 3-phosphate and glycerone phosphate from D-glucose
Step 2 of 4: Glucose-6-phosphate isomerase, gene pgi (E2348C_4340), UniProt B7UPI6, EC 5.3.1.9
  alpha-D-glucose 6-phosphate = beta-D-fructose 6-phosphate [RHEA:11816]
  Location: Cytoplasm
  Function: Catalyzes the reversible isomerization of glucose-6-phosphate to fructose-6-phosphate.
  Evidence for the pathway: by sequence model
Step 3 of 4: ATP-dependent 6-phosphofructokinase isozyme 1, gene pfkA (E2348C_4220), UniProt B7UNN6, EC 2.7.1.11
  beta-D-fructose 6-phosphate + ATP = beta-D-fructose 1,6-bisphosphate + ADP + H(+) [RHEA:16109]
  Cofactors: Mg(2+)
  Regulation: Allosterically activated by ADP and other diphosphonucleosides, and allosterically inhibited by phosphoenolpyruvate.
  Location: Cytoplasm
  Evidence for the pathway: by sequence model

Sub-pathway: pyruvate from D-glyceraldehyde 3-phosphate
Step 3 of 5: 2,3-bisphosphoglycerate-dependent phosphoglycerate mutase, gene gpmA (E2348C_0632), UniProt B7ULM8, EC 5.4.2.11
  (2R)-2-phosphoglycerate = (2R)-3-phosphoglycerate [RHEA:15901]
  Function: Catalyzes the interconversion of 2-phosphoglycerate and 3-phosphoglycerate.
  Evidence for the pathway: by sequence model
Step 4 of 5: Enolase, gene eno (E2348C_3046), UniProt B7UHJ5, EC 4.2.1.11
  (2R)-2-phosphoglycerate = phosphoenolpyruvate + H2O [RHEA:10164]
  Cofactors: Mg(2+)
  Location: Cytoplasm. Secreted. Cell surface
  Evidence for the pathway: by sequence model
